trehalose biosynthesis V (MetaCyc pathway; reactions matched in BKMS-react)

1. 4-[(1->4)-alpha-D-glucosyl]n-1-D-glucose = 1-alpha-D-[(1->4)-alpha-D-glucosyl]n-1-alpha-D-glucopyranoside
   enzyme: (1->4)-alpha-D-glucan 1-alpha-D-glucosylmutase (EC 5.4.99.15)
   note: natural substrates, generic, polymer
   ids: KEGG R01824,R06243; MetaCyc 5.4.99.15-RXN; BRENDA BR38
2. maltodextrin + maltodextrin = maltooligosaccharides
   enzyme: 1,4-alpha-glucan branching enzyme (EC 2.4.1.18) [Homo sapiens GBE1; Mus musculus Gbe1; Saccharomyces cerevisiae S288C GLC3; Escherichia coli K-12 glgB; Arabidopsis thaliana SBE2.1, SBE2.2, SBE3; Bacillus subtilis subsp. subtilis str. 168 glgB]; 4-alpha-glucanotransferase (EC 2.4.1.25) [Homo sapiens AGL; Saccharomyces cerevisiae S288C GDB1; Escherichia coli K-12 malQ; Arabidopsis thaliana DPE1, DPE2]; alpha-amylase (EC 3.2.1.1) [Homo sapiens AMY1A, AMY1B, AMY1C, AMY2B, AMY2A; Mus musculus Amy2a5, Amy1; Escherichia coli K-12 malS, amyA; Arabidopsis thaliana AMY1, AMY2, AMY3; Bacillus subtilis subsp. subtilis str. 168 amyE]; glucan 1,4-alpha-maltotriohydrolase (EC 3.2.1.116); glucan 1,4-alpha-maltohydrolase (EC 3.2.1.133); neopullulanase (EC 3.2.1.135); pullulanase (EC 3.2.1.41) [Bacillus subtilis subsp. subtilis str. 168 amyX]; cyclomaltodextrinase (EC 3.2.1.54); isoamylase (EC 3.2.1.68) [Arabidopsis thaliana ISA1, ISA3]
   note: Transfers a segment of a 1,4-α-D-glucan chain to a primary hydroxyl group in a similar glucan chain, forming a 1,6 branch point.  Converts amylose into amylopectin. The Common name requires a qualification depending on the product, glycogen or amylopectin, e.g. glycogen branching enzyme, amylopectin branching enzyme. The latter has frequently been termed Q-enzyme.; Hydrolysis of (1->6)-α-D-glucosidic branch linkages in glycogen, amylopectin and their β-limit dextrins. Also readily hydrolyses amylopectin. Differs from EC 3.2.1.41 (pullulanase) and EC 3.2.1.142 (limit dextrinase) by its inability to hydrolyse pullulan, and by limited action on α-limit dextrins. Maltose is the smallest sugar it can release from an α-(1->6)-linkage.; natural substrates, polymer
   ids: KEGG R02110,R06186,R06209; MetaCyc GLYCOGEN-BRANCH-RXN,RXN-4301,RXN-7710; BRENDA BS322548,BS361119,BS371171,BS373329,BS380763
3. 4'-O-(1,4-alpha-D-glucosyl)n-alpha,alpha'-trehalose + H2O = (1,4-alpha-D-glucosyl)n + alpha,alpha'-trehalose
   enzyme: 4-alpha-D-{(1->4)-alpha-D-glucano}trehalose trehalohydrolase (EC 3.2.1.141)
   note: natural substrates, generic, polymer
   ids: MetaCyc 3.2.1.141-RXN; BRENDA BS393520
Gene names in square brackets are Swiss-Prot proteins with that EC number.